Spns1, spinster homolog 1 (Drosophila) (Rattus norvegicus)
==========================================================

Lipid-related gene in the LIPID MAPS Proteome Database (LMP013448). Gene ID 361648. UniProt Q2YDU8.

Synonyms: RGD1305613;
Alternate names: protein spinster homolog 1;
Map Location: 1q36
Function: Sphingolipid transporter. May be involved in necrotic or autophagic cell death (By similarity)
Similarity: Belongs to the major facilitator superfamily. Spinster (TC 2.A.1.49) family
Subcellular Location: Mitochondrion inner membrane ; Multi-pass membrane protein .
Subunit: Interacts with BCL2 and BCL2L1
GO process: lipid transport (IEA); transmembrane transport (IEA)
GO component: integral component of membrane (IEA); lysosomal membrane (IEA); mitochondrial inner membrane (IEA)
Domains: Major facilitator superfamily; Major facilitator superfamily domain